fructan degradation (MetaCyc pathway; reactions matched in BKMS-react)

1. 6G,6-kestotetraose + H2O = D-fructose + neokestose
   enzyme:  (EC 3.2.1); fructan beta-fructosidase (EC 3.2.1.80) [Arabidopsis thaliana CWINV3, CWINV6; Bacillus subtilis subsp. subtilis str. 168 sacC]
   note: natural substrates
   ids: MetaCyc RXN-1863; BRENDA BS140097
2. 1,1-kestose + H2O = beta-D-fructose + sucrose
   enzyme: fructan beta-(2,1)-fructosidase (EC 3.2.1.153); beta-fructofuranosidase (EC 3.2.1.26) [Saccharomyces cerevisiae S288C SUC2; Arabidopsis thaliana CINV1, CINV2, CWINV1, CWINV2, CWINV4, CWINV5, BFRUCT3, BFRUCT4, INVA, INVB, INVC, INVD; Bacillus subtilis subsp. subtilis str. 168 sacA]; levanase (EC 3.2.1.65); fructan beta-fructosidase (EC 3.2.1.80) [Arabidopsis thaliana CWINV3, CWINV6; Bacillus subtilis subsp. subtilis str. 168 sacC]
   note: natural substrates
   ids: MetaCyc RXN-1841; SABIO-RK 15552; BRENDA BS371429,BS371501
3. levan + H2O = D-fructofuranose + sucrose
   enzyme:  (EC 3.2.1)
   note: natural substrates
   ids: MetaCyc RXN-12220
Gene names in square brackets are Swiss-Prot proteins with that EC number.